microRNA: hsa-miR-4778-3p
Species: Homo sapiens
Database: miRTarBase
Content: experimentally tested microRNA to target interactions; genes are those of the organism named

Weak evidence from HITS-CLIP, PMID 19536157 (42):
- SURF4 (surfeit 4)
- METTL24 (methyltransferase like 24)
- HEATR5A (HEAT repeat containing 5A)
- KBTBD13 (kelch repeat and BTB domain containing 13)
- PHACTR2 (phosphatase and actin regulator 2)
- ADI1 (acireductone dioxygenase 1)
- PALM2AKAP2 (PALM2 and AKAP2 fusion)
- CCBE1 (collagen and calcium binding EGF domains 1)
- MAP3K2 (mitogen-activated protein kinase kinase kinase 2)
- NPTX2 (neuronal pentraxin 2)
- CYB5R4 (cytochrome b5 reductase 4)
- SOCS5 (suppressor of cytokine signaling 5)
- TMSB4X (thymosin beta 4 X-linked)
- SRSF12 (serine and arginine rich splicing factor 12)
- CHMP3 (charged multivesicular body protein 3)
- TMEM151A (transmembrane protein 151A)
- CLLU1-AS1 (CLLU1 antisense RNA 1)
- PEBP1 (phosphatidylethanolamine binding protein 1)
- FMNL2 (formin like 2)
- PAGR1 (PAXIP1 associated glutamate rich protein 1)
- MAPK8IP3 (mitogen-activated protein kinase 8 interacting protein 3)
- PRKCB (protein kinase C beta)
- APOL6 (apolipoprotein L6)
- RETSAT (retinol saturase)
- AR (androgen receptor)
- FIG4 (FIG4 phosphoinositide 5-phosphatase)
- ZNF619 (zinc finger protein 619)
- MC2R (melanocortin 2 receptor)
- TYW3 (tRNA-yW synthesizing protein 3 homolog)
- DLC1 (DLC1 Rho GTPase activating protein)
- CMKLR1 (chemerin chemokine-like receptor 1)
- A1CF (APOBEC1 complementation factor)
- EMCN (endomucin)
- PIP5K1C (phosphatidylinositol-4-phosphate 5-kinase type 1 gamma)
- SETD7 (SET domain containing 7, histone lysine methyltransferase)
- RNF103-CHMP3 (RNF103-CHMP3 readthrough)
- ENAH (ENAH actin regulator)
- FADS3 (fatty acid desaturase 3)
- MMD (monocyte to macrophage differentiation associated)
- AGPAT4 (1-acylglycerol-3-phosphate O-acyltransferase 4)
- ZBTB25 (zinc finger and BTB domain containing 25)
- BCLAF3 (BCLAF1 and THRAP3 family member 3)

Weak evidence from HITS-CLIP, PMID 23313552 (3):
HNRNPA1, PURB, HNRNPA1L2

Weak evidence from HITS-CLIP, PMID 23824327 (90):
ATP6AP1L SEMA3E ASCL1 BBS9 STXBP2 KDM5A PRXL2A FCRL4 WDR70 TBCA DUSP28 DGKH KPNA4 USP13 SLAMF1 MYOCD SLC38A5 SPOP RBM47 ARL3 POLG SCNN1G ZNF785 SLC5A12 BICC1
PRR15 BZW1 COL4A4 BDP1 SDC1 DCTN3 TMX4 SLC35B3 BCAT1 RALGAPA1 MKKS BRD3 TARDBP HOXB5 BNIP3L TXLNB NLRP9 STAT3 CCL16 SH2B3 GABRG2 KRT74 UGT2B28 ADCYAP1 TM9SF3
SUN2 TAFAZZIN ST8SIA3 SRP9 ZNF747 NFIC TNFSF15 HBEGF FAM53B NPRL3 FPR1 TRIM10 CACHD1 ZNF664 FAXC GABRB1 TMEM105 NODAL TAPBP SRGAP2 SIX6 ATP1A2 FADS1 ZCCHC2 HMGB1
RGS5 UTP6 PELO ABI2 NUMBL PRRG4 C4orf36 CDC42EP4 PLCXD3 CCDC134 RABGAP1L GRIK3 JUND KNTC1 BIRC5

Weak evidence from HITS-CLIP, PMID 27418678 (3):
C1S, KCNK6, TMEM51

Weak evidence from PAR-CLIP, HITS-CLIP, PMID 21572407 (1):
AP1AR

Weak evidence from PAR-CLIP, PMID 20371350 (2):
ERGIC2, FAM204A

Weak evidence from PAR-CLIP, PMID 21572407 (4):
- CREBRF (CREB3 regulatory factor)
- CDKN1A (cyclin dependent kinase inhibitor 1A)
- SERTAD2 (SERTA domain containing 2)
- LRRC8B (leucine rich repeat containing 8 VRAC subunit B)

Weak evidence from PAR-CLIP, PMID 22012620 (16):
VXN, STAMBPL1, TMEM74B, SLC2A9, MTAP, ANKRD50, PROX2, PLCL1, PLGRKT, SLC38A9, SHISA6, PAX7, PNMA5, UNK, NOL9, DIAPH2

Weak evidence from PAR-CLIP, PMID 22100165 (2):
- TENM1 (teneurin transmembrane protein 1)
- GREM1 (gremlin 1, DAN family BMP antagonist)

Weak evidence from PAR-CLIP, PMID 22291592 (2):
PLEKHA8, PRELID2

Weak evidence from PAR-CLIP, PMID 23446348 (4):
- YES1 (YES proto-oncogene 1, Src family tyrosine kinase)
- OTUD4 (OTU deubiquitinase 4)
- DCAF7 (DDB1 and CUL4 associated factor 7)
- OPN5 (opsin 5)

Weak evidence from PAR-CLIP, PMID 23592263 (2):
H2BC12 RABEPK

Weak evidence from PAR-CLIP, PMID 24398324 (1):
- LYRM2 (LYR motif containing 2)

Weak evidence from PAR-CLIP, PMID 26701625 (1):
PANK3

Weak evidence from PAR-CLIP, PMID 27292025 (2):
H2BC7, STIM1
